Automatic matches of the figure's words to Homo sapiens gene names (unchecked): PIN4, ATM, ATR, CLCN2, CHEK2, CDC5L, RDH11

Caption: Model for the role of Mdt1 during normal cell cycles (grey lines) and in response to DNA damage (black lines). Mdt1 phosphorylation on T305 contributes to normal mitosis in unperturbed cell cycles, in a pathway parallel to that of Cdc5. Phosphorylated T305 also functions as a scaffold to link Mdt1 to the checkpoint machinery via the interaction of Mdt1 with the Rad53 FHA1 domain pThr-binding site. In response to DNA damage, Mdt1 is phosphorylated on multiple residues in a Mec1/Tel1-dependent manner, inhibiting its promitotic function. Together with checkpoint-dependent inactivation of parallel pathways, for example, Rad53-dependent phosphorylation of Cdc5, this event leads to G2/M delays while DNA damage persists.
Paper: Mdt1, a Novel Rad53 FHA1 Domain-Interacting Protein, Modulates DNA Damage Tolerance and G2/M Cell Cycle Progression in Saccharomyces cerevisiae. Brietta L. Pike, et al. Mol Cell Biol. 2004 Apr;24(7):2779-2788. PMC371128, F7
Pathway figure: Model for the role of Mdt1 during normal cell cycles (grey lines) and in response to DNA damage (black lines)
